Protein ubiquitination in Mus musculus (Mouse) (part 9 of 12)

Class: Protein modification

Member: S-phase kinase-associated protein 2, gene Skp2, UniProt Q9Z0Z3
  Location: Cytoplasm. Nucleus
  Function: Substrate recognition component of a SCF (SKP1-CUL1-F-box protein) E3 ubiquitin-protein ligase complex which mediates the ubiquitination and subsequent proteasomal degradation of target proteins involved in cell cycle progression, signal transduction and transcription (PubMed:22464731). The E3 ubiquitin-protein ligase activity is regulated by the COP9 signalosome (CSN), which restores the ligase to its inactive state and resets the ligase for substrate recognition by reversing the activating neddylation on the cullin (By similarity). Specifically recognizes phosphorylated CDKN1B/p27kip and is involved in regulation of G1/S transition (PubMed:10790373). Degradation of CDKN1B/p27kip also requires CKS1 (PubMed:10790373). Recognizes target proteins ORC1, CDT1, RBL2, KMT2A/MLL1, CDK9, RAG2, NBN, FOXO1, UBP43, YTHDF2, and probably MYC, TOB1 and TAL1 (PubMed:22464731). Degradation of TAL1 also requires STUB1 (By similarity). Recognizes CDKN1A in association with CCNE1 or CCNE2 and CDK2 (By similarity). Promotes ubiquitination and destruction of CDH1 in a CK1-dependent manner, thereby regulating cell migration (By similarity). Following phosphorylation in response to DNA damage, mediates 'Lys-63'-linked ubiquitination of NBN, promoting ATM recruitment to DNA damage sites and DNA repair via homologous recombination (PubMed:22464731).
  Function: Through the ubiquitin-mediated proteasomal degradation of viral proteins may have an antiviral activity.
  Evidence for the pathway: experimental (PMID:22464731)
Member: E3 ubiquitin-protein ligase SMURF1, gene Smurf1, UniProt Q9CUN6, EC 2.3.2.26
  S-ubiquitinyl-[E2 ubiquitin-conjugating enzyme]-L-cysteine + [acceptor protein]-L-lysine = [E2 ubiquitin-conjugating enzyme]-L-cysteine + N(6)-ubiquitinyl-[acceptor protein]-L-lysine. PMID:24925320
  Location: Cytoplasm. Cell membrane; Peripheral membrane protein; Cytoplasmic side
  Evidence for the pathway: experimental (PMID:24925320)
Member: E3 ubiquitin-protein ligase SMURF2, gene Smurf2, UniProt A2A5Z6, EC 2.3.2.26
  S-ubiquitinyl-[E2 ubiquitin-conjugating enzyme]-L-cysteine + [acceptor protein]-L-lysine = [E2 ubiquitin-conjugating enzyme]-L-cysteine + N(6)-ubiquitinyl-[acceptor protein]-L-lysine. PMID:24925320
  Regulation: Activated by NDFIP1- and NDFIP2-binding.
  Location: Nucleus. Cytoplasm. Cell membrane. Membrane raft
  Evidence for the pathway: experimental (PMID:24925320)
Member: Suppressor of cytokine signaling 1, gene Socs1, UniProt O35716
  Location: Nucleus. Cytoplasmic vesicle
  Function: Essential negative regulator of type I and type II interferon (IFN) signaling, as well as that of other cytokines, including IL2, IL4, IL6 and leukemia inhibitory factor (LIF) (PubMed:10064597, PubMed:15169905, PubMed:15522878, PubMed:9202125). Down-regulates cytokine signaling by inhibiting the JAK/STAT signaling pathway. Acts by binding to JAK proteins and to IFNGR1 and inhibiting their kinase activity (PubMed:10064597, PubMed:15522878, PubMed:9202125). In vitro, suppresses Tec protein-tyrosine activity (By similarity). Regulates IFN-gamma (IFNG)-mediated sensory neuron survival. Probable substrate recognition component of an ECS (Elongin BC-CUL2/5-SOCS-box protein) E3 ubiquitin ligase complex which mediates the ubiquitination and subsequent proteasomal degradation of target proteins (By similarity).
Member: Suppressor of cytokine signaling 2, gene Socs2, UniProt O35717
  Location: Cytoplasm
  Function: Substrate-recognition component of a cullin-5-RING E3 ubiquitin-protein ligase complex (ECS complex, also named CRL5 complex), which mediates the ubiquitination and subsequent proteasomal degradation of target proteins, such as EPOR and GHR (By similarity). Specifically recognizes and binds phosphorylated proteins via its SH2 domain, promoting their ubiquitination (By similarity). The ECS(SOCS2) complex acts as a key regulator of growth hormone receptor (GHR) levels by mediating ubiquitination and degradation of GHR, following GHR phosphorylation by JAK2 (PubMed:10890450, PubMed:15690087). The ECS(SOCS2) also catalyzes ubiquitination and degradation of JAK2-phosphorylated EPOR (By similarity).
  Evidence for the pathway: by similarity
Member: Suppressor of cytokine signaling 3, gene Socs3, UniProt O35718
  Function: SOCS family proteins form part of a classical negative feedback system that regulates cytokine signal transduction. SOCS3 is involved in negative regulation of cytokines that signal through the JAK/STAT pathway (By similarity). Inhibits cytokine signal transduction by binding to tyrosine kinase receptors including IL6ST/gp130, LIF, erythropoietin, insulin, IL12, GCSF and leptin receptors (PubMed:10821852, PubMed:12754505, PubMed:9889194). Binding to JAK2 inhibits its kinase activity and regulates IL6 signaling (PubMed:12754505, PubMed:9889194). Suppresses fetal liver erythropoiesis (PubMed:10490101). Regulates onset and maintenance of allergic responses mediated by T-helper type 2 cells (PubMed:12847520). Probable substrate recognition component of a SCF-like ECS (Elongin BC-CUL2/5-SOCS-box protein) E3 ubiquitin-protein ligase complex which mediates the ubiquitination and subsequent proteasomal degradation of target proteins (By similarity). Upon OSM stimulation, negatively regulates the JAK-STAT signaling mediated through type II OSM receptor complex by interacting directly with JAK1 (By similarity).
Member: Suppressor of cytokine signaling 4, gene Socs4, UniProt Q91ZA6
  Function: SOCS family proteins form part of a classical negative feedback system that regulates cytokine signal transduction. Substrate-recognition component of a SCF-like ECS (Elongin BC-CUL2/5-SOCS-box protein) E3 ubiquitin-protein ligase complex which mediates the ubiquitination and subsequent proteasomal degradation of target proteins. Inhibits EGF signaling by mediating the degradation of the Tyr-phosphorylated EGF receptor/EGFR (By similarity).
Member: Suppressor of cytokine signaling 5, gene Socs5, UniProt O54928
  Function: SOCS family proteins form part of a classical negative feedback system that regulates cytokine signal transduction. May be a substrate-recognition component of a SCF-like ECS (Elongin BC-CUL2/5-SOCS-box protein) E3 ubiquitin-protein ligase complex which mediates the ubiquitination and subsequent proteasomal degradation of target proteins. Inhibits for instance EGF signaling by mediating the degradation of the EGF receptor/EGFR. Involved in the regulation of T-helper cell differentiation by inhibiting of the IL4 signaling pathway which promotes differentiation into the Th2 phenotype. Can also partially inhibit IL6 and LIF signaling.
Member: Suppressor of cytokine signaling 6, gene Socs6, UniProt Q9JLY0
  Function: SOCS family proteins form part of a classical negative feedback system that regulates cytokine signal transduction. May be a substrate recognition component of a SCF-like ECS (Elongin BC-CUL2/5-SOCS-box protein) E3 ubiquitin-protein ligase complex which mediates the ubiquitination and subsequent proteasomal degradation of target proteins. Regulates KIT degradation by ubiquitination of the tyrosine-phosphorylated receptor (By similarity).
Member: Suppressor of cytokine signaling 7, gene Socs7, UniProt Q8VHQ2
  Location: Cytoplasm. Nucleus. Cell membrane; Peripheral membrane protein; Cytoplasmic side
  Function: Substrate-recognition component of a cullin-5-RING E3 ubiquitin-protein ligase complex (ECS complex, also named CRL5 complex), which mediates the ubiquitination and subsequent proteasomal degradation of target proteins, such as DAB1 and IRS1 (PubMed:16127460, PubMed:24210661). Specifically recognizes and binds phosphorylated proteins via its SH2 domain, promoting their ubiquitination (PubMed:24210661). The ECS(SOCS7) complex acts as a key regulator of reelin signaling by mediating ubiquitination and degradation of phosphorylated DAB1 in the cortical plate of the developing cerebral cortex, thereby regulating neuron positioning during cortex development (PubMed:24210661). Functions in insulin signaling and glucose homeostasis through IRS1 ubiquitination and subsequent proteasomal degradation (PubMed:16127460). Also inhibits prolactin, growth hormone and leptin signaling by preventing STAT3 and STAT5 activation, sequestering them in the cytoplasm and reducing their binding to DNA (By similarity).
  Evidence for the pathway: experimental (PMID:24210661)
Member: Speckle-type POZ protein, gene Spop, UniProt Q6ZWS8
  Location: Nucleus. Nucleus speckle
  Function: Component of a cullin-RING-based BCR (BTB-CUL3-RBX1) E3 ubiquitin-protein ligase complex that mediates the ubiquitination of target proteins, leading most often to their proteasomal degradation. The cullin-RING-based BCR (BTB-CUL3-RBX1) E3 ubiquitin-protein ligase complex containing homodimeric SPOP has higher ubiquitin ligase activity than the complex that contains the heterodimer formed by SPOP and SPOPL (By similarity). In complex with CUL3, involved in ubiquitination and proteasomal degradation of BRMS1, DAXX, PDX1/IPF1, GLI2 and GLI3. In complex with CUL3, involved in ubiquitination of MACROH2A1 and BMI1; this does not lead to their proteasomal degradation. Inhibits transcriptional activation of PDX1/IPF1 targets, such as insulin, by promoting PDX1/IPF1 degradation. Involved in the regulation of bromodomain and extra-terminal motif (BET) proteins BRD2, BRD3, BRD4 stability (By similarity). Plays an essential role for proper translation, but not for their degradation, of critical DNA replication licensing factors CDT1 and CDC6, thereby participating in DNA synthesis and cell proliferation. Regulates interferon regulatory factor 1/IRF1 proteasomal turnover by targeting S/T-rich degrons in IRF1 (By similarity). Involved in ubiquitination of BRDT and promotes its degradation, thereby regulates histone removal in early condensing spermatids prior to histone-to-protamine exchange (PubMed:32726616).
Member: Speckle-type POZ protein-like, gene Spopl, UniProt Q2M2N2
  Location: Nucleus
  Function: Component of a cullin-RING-based BCR (BTB-CUL3-RBX1) E3 ubiquitin-protein ligase complex that mediates the ubiquitination and subsequent proteasomal degradation of target proteins, but with relatively low efficiency. Cullin-RING-based BCR (BTB-CUL3-RBX1) E3 ubiquitin-protein ligase complexes containing homodimeric SPOPL or the heterodimer formed by SPOP and SPOPL are less efficient than ubiquitin ligase complexes containing only SPOP. May function to down-regulate the activity of cullin-RING-based BCR (BTB-CUL3-RBX1) E3 ubiquitin-protein ligase complexes that contain SPOP (By similarity).
Member: SPRY domain-containing SOCS box protein 1, gene Spsb1, UniProt Q9D5L7
  Location: Cytoplasm. Cytoplasm, cytosol
  Function: Substrate recognition component of a SCF-like ECS (Elongin BC-CUL2/5-SOCS-box protein) E3 ubiquitin-protein ligase complex which mediates the ubiquitination and subsequent proteasomal degradation of target proteins (By similarity). Negatively regulates nitric oxide (NO) production and limits cellular toxicity in activated macrophages by mediating the ubiquitination and proteasomal degradation of NOS2 (By similarity). Acts as a bridge which links the NOS2 with the ECS E3 ubiquitin ligase complex components ELOC and CUL5 (By similarity).
Member: SPRY domain-containing SOCS box protein 2, gene Spsb2, UniProt O88838
  Location: Cytoplasm. Cytoplasm, cytosol
  Function: Substrate recognition component of a SCF-like ECS (Elongin BC-CUL2/5-SOCS-box protein) E3 ubiquitin-protein ligase complex which mediates the ubiquitination and subsequent proteasomal degradation of target proteins (PubMed:20603330). Negatively regulates nitric oxide (NO) production and limits cellular toxicity in activated macrophages by mediating the ubiquitination and proteasomal degradation of NOS2 (PubMed:20603330). Acts as a bridge which links NOS2 with the ECS E3 ubiquitin ligase complex components ELOC and CUL5 (By similarity).
Member: SPRY domain-containing SOCS box protein 3, gene Spsb3, UniProt Q571F5
  Location: Nucleus
  Function: Substrate-recognition component of a cullin-5-RING E3 ubiquitin-protein ligase complex (ECS complex, also named CRL5 complex), which mediates the ubiquitination and subsequent proteasomal degradation of target proteins, such as CGAS and SNAI1. The ECS(SPSB3) complex catalyzes 'Lys-48'-linked ubiquitination of nuclear CGAS in cycling cells, leading to its degradation. Recognizes and binds nucleosome-bound CGAS: ubiquitination and degradation of nuclear CGAS during G1 and G2 phases is required to promote low intranuclear CGAS abundance before the next mitotic cycle. The ECS(SPSB3) complex also mediates ubiquitination and degradation of phosphorylated SNAI1.
  Evidence for the pathway: by similarity
Member: SPRY domain-containing SOCS box protein 4, gene Spsb4, UniProt Q8R5B6
  Location: Cytoplasm. Cytoplasm, cytosol
  Function: Substrate recognition component of a SCF-like ECS (Elongin BC-CUL2/5-SOCS-box protein) E3 ubiquitin-protein ligase complex which mediates the ubiquitination and subsequent proteasomal degradation of target proteins (By similarity). Negatively regulates nitric oxide (NO) production and limits cellular toxicity in activated macrophages by mediating the ubiquitination and proteasomal degradation of NOS2 (By similarity). Acts as a bridge which links NOS2 with the ECS E3 ubiquitin ligase complex components ELOC and CUL5 (By similarity). Diminishes EphB2-dependent cell repulsive responses by mediating the ubiquitination and degradation of the EphB2/CTF2 (By similarity). Regulates cellular clock function by mediating ubiquitination and proteasomal degradation of the circadian transcriptional repressor NR1D1 (By similarity).
Member: E3 ubiquitin-protein ligase CHIP, gene Stub1, UniProt Q9WUD1, EC 2.3.2.27
  S-ubiquitinyl-[E2 ubiquitin-conjugating enzyme]-L-cysteine + [acceptor protein]-L-lysine = [E2 ubiquitin-conjugating enzyme]-L-cysteine + N(6)-ubiquitinyl-[acceptor protein]-L-lysine. PMID:11435423, PMID:21855799
  Location: Cytoplasm. Nucleus. Mitochondrion
  Function: E3 ubiquitin-protein ligase which targets misfolded chaperone substrates towards proteasomal degradation (PubMed:11435423, PubMed:21855799, PubMed:26265139). Plays a role in the maintenance of mitochondrial morphology and promotes mitophagic removal of dysfunctional mitochondria; thereby acts as a protector against apoptosis in response to cellular stress (PubMed:29934347). Negatively regulates vascular smooth muscle contraction, via degradation of the transcriptional activator MYOCD and subsequent loss of transcription of genes involved in vascular smooth muscle contraction (By similarity). Promotes survival and proliferation of cardiac smooth muscle cells via ubiquitination and degradation of FOXO1, resulting in subsequent repression of FOXO1-mediated transcription of pro-apoptotic genes (By similarity). Ubiquitinates ICER-type isoforms of CREM and targets them for proteasomal degradation, thereby acts as a positive effector of MAPK/ERK-mediated inhibition of apoptosis in cardiomyocytes (By similarity). Inhibits lipopolysaccharide-induced apoptosis and hypertrophy in cardiomyocytes, via ubiquitination and subsequent proteasomal degradation of NFATC3 (By similarity). Collaborates with ATXN3 in the degradation of misfolded chaperone substrates: ATXN3 restricting the length of ubiquitin chain attached to STUB1/CHIP substrates and preventing further chain extension (PubMed:11435423, PubMed:21855799). Ubiquitinates NOS1 in concert with Hsp70 and Hsp40 (By similarity). Modulates the activity of several chaperone complexes, including Hsp70, Hsc70 and Hsp90 (By similarity). Ubiquitinates CHRNA3 targeting it for endoplasmic reticulum-associated degradation in cortical neurons, as part of the STUB1-VCP-UBXN2A complex (By similarity). Ubiquitinates and promotes ESR1 proteasomal degradation in response to age-related circulating estradiol (17-beta-estradiol/E2) decline, thereby promotes neuronal apoptosis in response to ischemic reperfusion injury (By similarity). Mediates transfer of non-canonical short ubiquitin chains to HSPA8 that have no effect on HSPA8 degradation (By similarity). Mediates polyubiquitination of DNA polymerase beta (POLB) at 'Lys-41', 'Lys-61' and 'Lys-81', thereby playing a role in base-excision repair: catalyzes polyubiquitination by amplifying the HUWE1/ARF-BP1-dependent monoubiquitination and leading to POLB-degradation by the proteasome (By similarity). Mediates polyubiquitination of CYP3A4 (By similarity). Ubiquitinates EPHA2 and may regulate the receptor stability and activity through proteasomal degradation (By similarity). Acts as a co-chaperone for HSPA1A and HSPA1B chaperone proteins and promotes ubiquitin-mediated protein degradation. Negatively regulates the suppressive function of regulatory T-cells (Treg) during inflammation by mediating the ubiquitination and degradation of FOXP3 in a HSPA1A/B-dependent manner (PubMed:23973223). Catalyzes monoubiquitination of SIRT6, preventing its degradation by the proteasome (PubMed:24043303). Likely mediates polyubiquitination and down-regulates plasma membrane expression of PD-L1/CD274, an immune inhibitory ligand critical for immune tolerance to self and antitumor immunity (By similarity). Negatively regulates TGF-beta signaling by modulating the basal level of SMAD3 via ubiquitin-mediated degradation (By similarity). Plays a role in the degradation of TP53 (By similarity). Acts as an inhibitor of necroptosis by mediating ubiquitination of RIPK1 and RIPK3 leading to their subsequent lysosome-dependent degradation (PubMed:26900751). May regulate myosin assembly in striated muscles together with UBE4B and VCP/p97 by targeting myosin chaperone UNC45B for proteasomal degradation (By similarity). Ubiquitinates PPARG in macrophages playing a role in M2 macrophages polarization and angiogenesis (PubMed:35710596).
  Evidence for the pathway: experimental (PMID:11435423, PMID:21855799)
Member: E3 ubiquitin-protein ligase synoviolin, gene Syvn1, UniProt Q9DBY1, EC 2.3.2.27
  S-ubiquitinyl-[E2 ubiquitin-conjugating enzyme]-L-cysteine + [acceptor protein]-L-lysine = [E2 ubiquitin-conjugating enzyme]-L-cysteine + N(6)-ubiquitinyl-[acceptor protein]-L-lysine. PMID:29907570, PMID:30389664
  Location: Endoplasmic reticulum membrane; Multi-pass membrane protein
  Function: E3 ubiquitin-protein ligase which accepts ubiquitin specifically from endoplasmic reticulum-associated UBC7 E2 ligase and transfers it to substrates, promoting their degradation (PubMed:12975321, PubMed:15611074). Component of the endoplasmic reticulum quality control (ERQC) system also called ER-associated degradation (ERAD) involved in ubiquitin-dependent degradation of misfolded endoplasmic reticulum proteins (PubMed:12975321, PubMed:15611074). Also promotes the degradation of normal but naturally short-lived proteins such as SGK. Protects cells from ER stress-induced apoptosis. Sequesters p53/TP53 in the cytoplasm and promotes its degradation, thereby negatively regulating its biological function in transcription, cell cycle regulation and apoptosis (PubMed:17170702). Required for embryogenesis (PubMed:15611074). In normal conditions, mediates the ubiquitination and subsequent degradation of cytoplasmic NFE2L1 (PubMed:21911472). Under stress conditions, mediates ubiquitination of retrotranslocated NFE2L1, promoting NFE2L1 cleavage and activation (By similarity). During the early stage of B cell development, required for degradation of the pre-B cell receptor (pre-BCR) complex, hence supporting further differentiation into mature B cells (PubMed:29907570).
Member: E3 ubiquitin-protein ligase TM129, gene Tmem129, UniProt Q8K304, EC 2.3.2.27
  S-ubiquitinyl-[E2 ubiquitin-conjugating enzyme]-L-cysteine + [acceptor protein]-L-lysine = [E2 ubiquitin-conjugating enzyme]-L-cysteine + N(6)-ubiquitinyl-[acceptor protein]-L-lysine.
  Location: Endoplasmic reticulum membrane; Multi-pass membrane protein
  Function: E3 ubiquitin-protein ligase involved in ER-associated protein degradation, preferentially associates with the E2 enzyme UBE2J2. Exploited by viral US11 proteins to mediate HLA class I proteins degradation.
Member: BTB/POZ domain-containing adapter for CUL3-mediated RhoA degradation protein 2, gene Tnfaip1, UniProt O70479
  Location: Cytoplasm. Nucleus. Endosome
  Function: Substrate-specific adapter of a BCR (BTB-CUL3-RBX1) E3 ubiquitin-protein ligase complex involved in regulation of cytoskeleton structure. The BCR(TNFAIP1) E3 ubiquitin ligase complex mediates the ubiquitination of RHOA, leading to its degradation by the proteasome, thereby regulating the actin cytoskeleton and cell migration. Its interaction with RHOB may regulate apoptosis. May enhance the PCNA-dependent DNA polymerase delta activity (By similarity).
Member: TNF receptor-associated factor 2, gene Traf2, UniProt P39429, EC 2.3.2.27
  S-ubiquitinyl-[E2 ubiquitin-conjugating enzyme]-L-cysteine + [acceptor protein]-L-lysine = [E2 ubiquitin-conjugating enzyme]-L-cysteine + N(6)-ubiquitinyl-[acceptor protein]-L-lysine.
  Regulation: Has very low E3 ubiquitin ligase activity in the absence of sphingosine-1-phosphate. E3 ubiquitin ligase activity is strongly activated by cytoplasmic sphingosine-1-phosphate.
  Location: Cytoplasm
  Function: E3 ubiquitin-protein ligase that regulates activation of NF-kappa-B and JNK and plays a central role in the regulation of cell survival and apoptosis (PubMed:15121867, PubMed:18997792, PubMed:19150425, PubMed:19409903, PubMed:19815541, PubMed:9390694). Catalyzes 'Lys-63'-linked ubiquitination of target proteins, such as BIRC3, IKBKE, MLST8, RIPK1 and TICAM1 (PubMed:15175328, PubMed:28489822). Is an essential constituent of several E3 ubiquitin-protein ligase complexes, where it promotes the ubiquitination of target proteins by bringing them into contact with other E3 ubiquitin ligases (By similarity). Regulates BIRC2 and BIRC3 protein levels by inhibiting their autoubiquitination and subsequent degradation; this does not depend on the TRAF2 RING-type zinc finger domain (PubMed:18997794). Plays a role in mediating activation of NF-kappa-B by EIF2AK2/PKR (By similarity). In complex with BIRC2 or BIRC3, promotes ubiquitination of IKBKE (By similarity). Acts as a regulator of mTORC1 and mTORC2 assembly by mediating 'Lys-63'-linked ubiquitination of MLST8, thereby inhibiting formation of the mTORC2 complex, while facilitating assembly of the mTORC1 complex (PubMed:28489822). Required for normal antibody isotype switching from IgM to IgG (PubMed:10514016).
  Evidence for the pathway: experimental (PMID:28489822)
Member: TNF receptor-associated factor 6, gene Traf6, UniProt P70196, EC 2.3.2.27
  S-ubiquitinyl-[E2 ubiquitin-conjugating enzyme]-L-cysteine + [acceptor protein]-L-lysine = [E2 ubiquitin-conjugating enzyme]-L-cysteine + N(6)-ubiquitinyl-[acceptor protein]-L-lysine.
  Location: Cytoplasm. Cytoplasm, cell cortex. Nucleus. Lipid droplet
  Evidence for the pathway: by similarity
Member: E3 ubiquitin-protein ligase TRAF7, gene Traf7, UniProt Q922B6, EC 2.3.2.-, 2.3.2.27
  S-ubiquitinyl-[E2 ubiquitin-conjugating enzyme]-L-cysteine + [acceptor protein]-L-lysine = [E2 ubiquitin-conjugating enzyme]-L-cysteine + N(6)-ubiquitinyl-[acceptor protein]-L-lysine.
  Location: Cytoplasmic vesicle. Cytoplasm. Nucleus
Member: E3 ubiquitin-protein ligase TRAIP, gene Traip, UniProt Q8VIG6, EC 2.3.2.27
  S-ubiquitinyl-[E2 ubiquitin-conjugating enzyme]-L-cysteine + [acceptor protein]-L-lysine = [E2 ubiquitin-conjugating enzyme]-L-cysteine + N(6)-ubiquitinyl-[acceptor protein]-L-lysine. PMID:17544371, PMID:22945920
  Location: Nucleus, nucleoplasm. Nucleus, nucleolus. Chromosome. Cytoplasm. Cytoplasm, perinuclear region
  Function: E3 ubiquitin ligase required to protect genome stability in response to replication stress (PubMed:33590678). Acts as a key regulator of interstrand cross-link repair, which takes place when both strands of duplex DNA are covalently tethered together, thereby blocking replication and transcription (By similarity). During mitosis, controls the choice between the two pathways of replication-coupled interstrand-cross-link repair by mediating ubiquitination of MCM7 subunit of the CMG helicase complex (PubMed:33590678). Short ubiquitin chains on MCM7 promote recruitment of DNA glycosylase NEIL3 (By similarity). If the interstrand cross-link cannot be cleaved by NEIL3, the ubiquitin chains continue to grow on MCM7, promoting the unloading of the CMG helicase complex by the VCP/p97 ATPase, enabling the Fanconi anemia DNA repair pathway (By similarity). Only catalyzes ubiquitination of MCM7 when forks converge (By similarity). Also involved in the repair of covalent DNA-protein cross-links (DPCs) during DNA synthesis: promotes ubiquitination of DPCs, leading to their degradation by the proteasome (By similarity). Has also been proposed to play a role in promoting translesion synthesis by mediating the assembly of 'Lys-63'-linked poly-ubiquitin chains on the Y-family polymerase POLN in order to facilitate bypass of DNA lesions and preserve genomic integrity (By similarity). The function in translesion synthesis is however controversial (By similarity). Acts as a regulator of the spindle assembly checkpoint (By similarity). Also acts as a negative regulator of innate immune signaling by inhibiting activation of NF-kappa-B mediated by TNF (PubMed:17544371, PubMed:22945920). Negatively regulates TLR3/4- and RIG-I-mediated IRF3 activation and subsequent IFNB1 production and cellular antiviral response by promoting 'Lys-48'-linked polyubiquitination of TNK1 leading to its proteasomal degradation (By similarity).
  Evidence for the pathway: experimental (PMID:17544371, PMID:22945920)
Member: E3 ubiquitin-protein ligase TRIM10, gene Trim10, UniProt Q9WUH5, EC 2.3.2.27
  S-ubiquitinyl-[E2 ubiquitin-conjugating enzyme]-L-cysteine + [acceptor protein]-L-lysine = [E2 ubiquitin-conjugating enzyme]-L-cysteine + N(6)-ubiquitinyl-[acceptor protein]-L-lysine.
  Location: Cytoplasm
  Evidence for the pathway: by similarity
Member: E3 ubiquitin-protein ligase TRIM11, gene Trim11, UniProt Q99PQ2, EC 2.3.2.27
  S-ubiquitinyl-[E2 ubiquitin-conjugating enzyme]-L-cysteine + [acceptor protein]-L-lysine = [E2 ubiquitin-conjugating enzyme]-L-cysteine + N(6)-ubiquitinyl-[acceptor protein]-L-lysine. PMID:18628401
  Location: Cytoplasm. Nucleus
  Evidence for the pathway: experimental (PMID:18628401)
Member: E3 ubiquitin-protein ligase TRIM13, gene Trim13, UniProt Q9CYB0, EC 2.3.2.27
  S-ubiquitinyl-[E2 ubiquitin-conjugating enzyme]-L-cysteine + [acceptor protein]-L-lysine = [E2 ubiquitin-conjugating enzyme]-L-cysteine + N(6)-ubiquitinyl-[acceptor protein]-L-lysine.
  Location: Endoplasmic reticulum membrane; Single-pass membrane protein
  Function: Endoplasmic reticulum (ER) membrane anchored E3 ligase involved in the retrotranslocation and turnover of membrane and secretory proteins from the ER through a set of processes named ER-associated degradation (ERAD). This process acts on misfolded proteins as well as in the regulated degradation of correctly folded proteins. Enhances ionizing radiation-induced p53/TP53 stability and apoptosis via ubiquitinating MDM2 and AKT1 and decreasing AKT1 kinase activity through MDM2 and AKT1 proteasomal degradation. Regulates ER stress-induced autophagy, and may act as a tumor suppressor. Also plays a role in innate immune response by stimulating NF-kappa-B activity in the TLR2 signaling pathway. Ubiquitinates TRAF6 via the 'Lys-29'-linked polyubiquitination chain resulting in NF-kappa-B activation. Participates as well in T-cell receptor-mediated NF-kappa-B activation. In the presence of TNF, modulates the IKK complex by regulating IKBKG/NEMO ubiquitination leading to the repression of NF-kappa-B.
  Evidence for the pathway: by similarity
Member: E3 ubiquitin-protein ligase TRIM17, gene Trim17, UniProt Q7TPM3, EC 2.3.2.27
  S-ubiquitinyl-[E2 ubiquitin-conjugating enzyme]-L-cysteine + [acceptor protein]-L-lysine = [E2 ubiquitin-conjugating enzyme]-L-cysteine + N(6)-ubiquitinyl-[acceptor protein]-L-lysine. PMID:20559321
  Location: Cytoplasm. Lysosome
  Function: E3 ubiquitin ligase that plays important roles in the regulation of neuronal apoptosis, selective autophagy or cell proliferation (PubMed:20559321, PubMed:22976837, PubMed:25215946). Stimulates the degradation of kinetochore ZW10 interacting protein ZWINT in a proteasome-dependent manner, leading to negative regulation of cell proliferation. Inhibits autophagic degradation of diverse known targets while contributing to autophagy of midbodies. Autophagy-inhibitory activity involves MCL1, which TRIM17 assembles into complexes with the key autophagy regulator BECN1 (By similarity). Controls neuronal apoptosis by mediating ubiquitination and degradation of MCL1 to initiate neuronal death (PubMed:22976837). In addition, regulates NFAT transcription factors NFATC3 and NFATC4 activities by preventing their nuclear localization, thus inhibiting their transcriptional activities (PubMed:25215946). Decreases TRIM41-mediated degradation of ZSCAN2 thereby stimulating alpha-synuclein/SNCA transcription in neuronal cells (PubMed:30485814). Prevents the E3 ubiquitin-ligase activity of TRIM28 and its interaction with anti-apoptotic BCL2A1, blocking TRIM28 from ubiquitinating BCL2A1 (By similarity).
Member: Tripartite motif-containing protein 2, gene Trim2, UniProt Q9ESN6, EC 2.3.2.27
  S-ubiquitinyl-[E2 ubiquitin-conjugating enzyme]-L-cysteine + [acceptor protein]-L-lysine = [E2 ubiquitin-conjugating enzyme]-L-cysteine + N(6)-ubiquitinyl-[acceptor protein]-L-lysine.
  Location: Cytoplasm
  Function: UBE2D1-dependent E3 ubiquitin-protein ligase that mediates the ubiquitination of NEFL and of phosphorylated BCL2L11. Plays a neuroprotective function. May play a role in neuronal rapid ischemic tolerance. Plays a role in antiviral immunity and limits new world arenavirus infection independently of its ubiquitin ligase activity by decreasing virus internalization (PubMed:30726215).
Member: E3 ubiquitin-protein ligase TRIM21, gene Trim21, UniProt Q62191, EC 2.3.2.27
  S-ubiquitinyl-[E2 ubiquitin-conjugating enzyme]-L-cysteine + [acceptor protein]-L-lysine = [E2 ubiquitin-conjugating enzyme]-L-cysteine + N(6)-ubiquitinyl-[acceptor protein]-L-lysine. PMID:17579016
  Location: Cytoplasm. Cytoplasmic vesicle, autophagosome. Nucleus. Cytoplasm, P-body. Cytoplasm, Stress granule
  Function: E3 ubiquitin-protein ligase whose activity is dependent on E2 enzymes, UBE2D1, UBE2D2, UBE2E1 and UBE2E2 (By similarity). Forms a ubiquitin ligase complex in cooperation with the E2 UBE2D2 that is used not only for the ubiquitination of USP4 and IKBKB but also for its self-ubiquitination (By similarity). Component of cullin-RING-based SCF (SKP1-CUL1-F-box protein) E3 ubiquitin-protein ligase complexes such as SCF(SKP2)-like complexes (By similarity). A TRIM21-containing SCF(SKP2)-like complex is shown to mediate ubiquitination of CDKN1B ('Thr-187' phosphorylated-form), thereby promoting its degradation by the proteasome (By similarity). Monoubiquitinates IKBKB that will negatively regulates Tax-induced NF-kappa-B signaling (By similarity). Negatively regulates IFN-beta production post-pathogen recognition by catalyzing polyubiquitin-mediated degradation of IRF3 (By similarity). Mediates the ubiquitin-mediated proteasomal degradation of IgG1 heavy chain, which is linked to the VCP-mediated ER-associated degradation (ERAD) pathway (By similarity). Promotes IRF8 ubiquitination, which enhanced the ability of IRF8 to stimulate cytokine genes transcription in macrophages (PubMed:17579016). Plays a role in the regulation of the cell cycle progression (By similarity). Enhances the decapping activity of DCP2 (By similarity). Exists as a ribonucleoprotein particle present in all mammalian cells studied and composed of a single polypeptide and one of four small RNA molecules (By similarity). At least two isoforms are present in nucleated and red blood cells, and tissue specific differences in RO/SSA proteins have been identified (By similarity). The common feature of these proteins is their ability to bind HY RNAs.2 (By similarity). Involved in the regulation of innate immunity and the inflammatory response in response to IFNG/IFN-gamma (By similarity). Organizes autophagic machinery by serving as a platform for the assembly of ULK1, Beclin 1/BECN1 and ATG8 family members and recognizes specific autophagy targets, thus coordinating target recognition with assembly of the autophagic apparatus and initiation of autophagy (By similarity). Also regulates autophagy through FIP200/RB1CC1 ubiquitination and subsequent decreased protein stability (By similarity). Represses the innate antiviral response by facilitating the formation of the NMI-IFI35 complex through 'Lys-63'-linked ubiquitination of NMI (By similarity). During viral infection, promotes cell pyroptosis by mediating 'Lys-6'-linked ubiquitination of ISG12a/IFI27, facilitating its translocation into the mitochondria and subsequent CASP3 activation (By similarity). When up-regulated through the IFN/JAK/STAT signaling pathway, promotes 'Lys-27'-linked ubiquitination of MAVS, leading to the recruitment of TBK1 and up-regulation of innate immunity (By similarity). Mediates 'Lys-63'-linked polyubiquitination of G3BP1 in response to heat shock, leading to stress granule disassembly (By similarity).
  Evidence for the pathway: experimental (PMID:17579016)
Member: E3 ubiquitin-protein ligase TRIM23, gene Trim23, UniProt Q8BGX0, EC 2.3.2.27
  S-ubiquitinyl-[E2 ubiquitin-conjugating enzyme]-L-cysteine + [acceptor protein]-L-lysine = [E2 ubiquitin-conjugating enzyme]-L-cysteine + N(6)-ubiquitinyl-[acceptor protein]-L-lysine.
  Location: Cytoplasm. Endomembrane system. Golgi apparatus membrane. Lysosome membrane
Member: Transcription intermediary factor 1-alpha, gene Trim24, UniProt Q64127, EC 2.3.2.27
  S-ubiquitinyl-[E2 ubiquitin-conjugating enzyme]-L-cysteine + [acceptor protein]-L-lysine = [E2 ubiquitin-conjugating enzyme]-L-cysteine + N(6)-ubiquitinyl-[acceptor protein]-L-lysine.
  Location: Nucleus. Cytoplasm
Member: E3 ubiquitin/ISG15 ligase TRIM25, gene Trim25, UniProt Q61510, EC 6.3.2.n3, 2.3.2.27
  S-ubiquitinyl-[E2 ubiquitin-conjugating enzyme]-L-cysteine + [acceptor protein]-L-lysine = [E2 ubiquitin-conjugating enzyme]-L-cysteine + N(6)-ubiquitinyl-[acceptor protein]-L-lysine.
  ATP + [ISG15] + [protein]-lysine = AMP + diphosphate + [protein]-N-ISGyllysine.
  Location: Cytoplasm. Cytoplasm, Stress granule. Nucleus
Member: Zinc finger protein RFP, gene Trim27, UniProt Q62158, EC 2.3.2.27
  S-ubiquitinyl-[E2 ubiquitin-conjugating enzyme]-L-cysteine + [acceptor protein]-L-lysine = [E2 ubiquitin-conjugating enzyme]-L-cysteine + N(6)-ubiquitinyl-[acceptor protein]-L-lysine.
  Location: Nucleus. Cytoplasm. Nucleus, PML body. Early endosome. Mitochondrion
  Evidence for the pathway: experimental (PMID:24144979)
Member: E3 ubiquitin-protein ligase Trim30alpha, gene Trim30a, UniProt P15533, EC 2.3.2.27
  S-ubiquitinyl-[E2 ubiquitin-conjugating enzyme]-L-cysteine + [acceptor protein]-L-lysine = [E2 ubiquitin-conjugating enzyme]-L-cysteine + N(6)-ubiquitinyl-[acceptor protein]-L-lysine. PMID:26114947
  Location: Cytoplasm. Nucleus
  Evidence for the pathway: experimental (PMID:26114947)
Member: E3 ubiquitin-protein ligase TRIM31, gene Trim31, UniProt Q8R0K2, EC 2.3.2.27
  S-ubiquitinyl-[E2 ubiquitin-conjugating enzyme]-L-cysteine + [acceptor protein]-L-lysine = [E2 ubiquitin-conjugating enzyme]-L-cysteine + N(6)-ubiquitinyl-[acceptor protein]-L-lysine. PMID:27992402
  Location: Cytoplasm. Mitochondrion
  Evidence for the pathway: experimental (PMID:27992402)
Member: E3 ubiquitin-protein ligase TRIM32, gene Trim32, UniProt Q8CH72, EC 2.3.2.27
  S-ubiquitinyl-[E2 ubiquitin-conjugating enzyme]-L-cysteine + [acceptor protein]-L-lysine = [E2 ubiquitin-conjugating enzyme]-L-cysteine + N(6)-ubiquitinyl-[acceptor protein]-L-lysine.
  Location: Cytoplasm
  Evidence for the pathway: by similarity
Member: E3 ubiquitin-protein ligase TRIM33, gene Trim33, UniProt Q99PP7, EC 2.3.2.27
  S-ubiquitinyl-[E2 ubiquitin-conjugating enzyme]-L-cysteine + [acceptor protein]-L-lysine = [E2 ubiquitin-conjugating enzyme]-L-cysteine + N(6)-ubiquitinyl-[acceptor protein]-L-lysine.
  Location: Nucleus
Member: E3 ubiquitin-protein ligase TRIM34A, gene Trim34a, UniProt Q99PP6, EC 2.3.2.27
  S-ubiquitinyl-[E2 ubiquitin-conjugating enzyme]-L-cysteine + [acceptor protein]-L-lysine = [E2 ubiquitin-conjugating enzyme]-L-cysteine + N(6)-ubiquitinyl-[acceptor protein]-L-lysine.
  Location: Cytoplasm. Mitochondrion
  Evidence for the pathway: by similarity
